7d cadherin
Organism: Homo sapiens
Source: HGNC, functional category of intercellular communication
Parent category: cell adhesion

Members (2):
- CDH16, CDH17